MNXR204378: reaction in the MetaNetX namespace

Reaction: S-carboxy ibuprofen glucuronide (MNXM1560573) [side 1] + H(+) (MNXM1) [side 1] + ADP (MNXM40333) [side 1] + phosphate (MNXM9) [side 1] = S-carboxy ibuprofen glucuronide (MNXM1560573) [side 2] + ATP (MNXM3) [side 1] + H2O (WATER) [side 1]
Mass and charge balanced. Transport between compartments.

The same reaction in each source database:
- VMH CARIBUPGLU_Sabc: Water [cytosol] + ATP [cytosol] + S-carboxy ibuprofen glucuronide [extracellular] => h [cytosol] + ADP [cytosol] + hydrogenphosphate [cytosol] + S-carboxy ibuprofen glucuronide [cytosol]
